Organism: Salmonella paratyphi C (strain RKS4594)

Sub-pathway: CDP-diacylglycerol from sn-glycerol 3-phosphate
Step 1 of 3: Glycerol-3-phosphate acyltransferase, gene plsB (SPC_4296), UniProt C0Q4E0, EC 2.3.1.15
  sn-glycerol 3-phosphate + an acyl-CoA = a 1-acyl-sn-glycero-3-phosphate + CoA [RHEA:15325]
  Location: Cell inner membrane; Peripheral membrane protein; Cytoplasmic side
  Evidence for the pathway: by sequence model

Pathway: CDP-diacylglycerol biosynthesis (phospholipid metabolism) in Salmonella paratyphi C (strain RKS4594).
